Pathway: phospholipid metabolism
Organism: Shigella flexneri serotype 5b (strain 8401)

Class: Lipid metabolism

Member: Phosphate acyltransferase, gene plsX (SFV_1110), UniProt Q0T5U6, EC 2.3.1.274
  a fatty acyl-[ACP] + phosphate = an acyl phosphate + holo-[ACP] [RHEA:42292]
  Location: Cytoplasm
  Function: Catalyzes the reversible formation of acyl-phosphate (acyl-PO(4)) from acyl-[acyl-carrier-protein] (acyl-ACP). This enzyme utilizes acyl-ACP as fatty acyl donor, but not acyl-CoA.
  Evidence for the pathway: by sequence model
Member: Glycerol-3-phosphate acyltransferase, gene plsY (SFV_3099), UniProt Q0T0K4, EC 2.3.1.15, 2.3.1.n5
  sn-glycerol 3-phosphate + an acyl-CoA = a 1-acyl-sn-glycero-3-phosphate + CoA [RHEA:15325]
  a fatty acyl-[ACP] + sn-glycerol 3-phosphate = a 1-acyl-sn-glycero-3-phosphate + holo-[ACP] [RHEA:42300]
  Location: Cell inner membrane; Multi-pass membrane protein
  Evidence for the pathway: by sequence model
